Inhibition of Host mRNA Processing and RNA Silencing
Signed pathway graph from Reactome. Organism: Homo sapiens.
Genes (2): CPSF4, PABPN1

CPSF:NS1 Complex is a complex of NS1 Homodimer, CPSF4
NS1:PAB II Complex is a complex of NS1 Homodimer, PABPN1